dTDP-3-deoxy-3-formamido-alpha-D-fucose (cpd46380) in ModelSEED biochemistry

formula C17H25N3O15P2, charge -2, mass 573.343; SMILES Cc1cn([C@H]2C[C@H](O)[C@@H](COP(=O)([O-])OP(=O)([O-])O[C@H]3O[C@H](C)[C@H](O)[C@H](NC=O)[C@H]3O)O2)c(=O)[nH]c1=O; InChIKey XDTNOGIJZRWAPO-KYQZRJCOSA-L

Synonyms: dTDP-3-deoxy-3-formamido-alpha-D-fucopyranose; dTDP-3-formamido-3,6-dideoxy-alpha-D-galactopyranose; dTDP-3-formamido-3,6-dideoxy-alpha-D-galactose; dTDP-D-Fuc3NFo

MetaCyc CPD-23858

Formed in:
- dTDP-3-amino-3,6-dideoxy-alpha-D-galactopyranose + FORMYL-THF-GLU-N <=> H+ + THF-GLU-N + dTDP-3-deoxy-3-formamido-alpha-D-fucose (rxn57090)
Consumed in:
- dTDP-3-deoxy-3-formamido-alpha-D-fucose + beta-D-Man-(1->3)-beta-D-Glc-(1->3)-alpha-D-GlcNAc-PP-Und <=> H+ + dTDP + alpha-D-Fuc3NFo-(1->3)-beta-D-Man-(1->3)-beta-D-Glc-(1->3)-alpha-D-GlcNAc-PP-undecaprenol (rxn58633)